Organism: Homo sapiens
Cofactors: Magnesium, Potassium
EC: 2.7.1.40
Copies in the complex: 4

## Function
Plays a key role in glycolysis (By similarity).

## Reactions catalysed
Adenosine triphosphate + Pyruvic acid <=> Adenosine diphosphate + Phosphoenolpyruvic acid

Enzyme or complex: Pyruvate kinase PKLR (Pyruvate kinase isozymes R/L, PKLR, UniProt P30613)